Curated chemical-gene interactions, Comparative Toxicogenomics Database
Organism: Homo sapiens

The compound results in increased expression of mRNA:
- GCLC, GCLM, NQO1 (PMID 22851183)

The compound results in decreased secretion of protein:
- IFNG (PMID 26302867)
- IL1B (PMID 25382723)

The compound results in increased activity of protein:
- AHR (PMID 20132803)

The compound results in increased expression of protein:
- CD14 (PMID 18180316)

The compound results in increased secretion of protein:
- CXCL8 (PMID 17636246)

The compound results in decreased expression of mRNA:
- IL1B (PMID 27567548)

The compound results in decreased phosphorylation of protein:
- RELA (PMID 27567548)

Interactions in context:
- the compound inhibits the reaction [AGT protein results in increased expression of CCL2 mRNA] (PMID 16705055)
- the compound inhibits the reaction [[Fluorouracil co-treated with RNF34 protein] results in increased expression of BCL2 mRNA] (PMID 16407826)
- the compound inhibits the reaction [RNF34 protein results in increased expression of BCL2 protein] (PMID 16407826)
- the compound inhibits the reaction [[Fluorouracil co-treated with RNF34 protein] results in increased expression of BCL2L1 mRNA] (PMID 16407826)
- the compound inhibits the reaction [RNF34 protein results in increased expression of BCL2L1 protein] (PMID 16407826)
- the compound affects the reaction [flubendazole results in increased cleavage of CASP3 protein] (PMID 32652169)
- the compound inhibits the reaction [25-hydroxycholesterol results in increased activity of CASP3 protein] (PMID 25845326)
- the compound inhibits the reaction [7-ketocholesterol results in increased activity of CASP3 protein] (PMID 25845326)
- the compound inhibits the reaction [Lipopolysaccharides results in increased expression of CD14 protein] (PMID 18180316)
- the compound inhibits the reaction [nickel sulfate results in increased expression of CD40 protein] (PMID 17636246)
- the compound inhibits the reaction [nickel sulfate results in increased expression of CD83 protein] (PMID 17636246)
- the compound inhibits the reaction [nickel sulfate results in increased expression of CD86 protein] (PMID 17636246)
- the compound inhibits the reaction [Aluminum Chloride results in decreased expression of CLDN1 protein] (PMID 31971835)
- the compound inhibits the reaction [Gemcitabine results in increased expression of CNR1 mRNA] (PMID 21525939)
- the compound inhibits the reaction [Gemcitabine results in increased expression of CNR2 mRNA] (PMID 21525939)
- the compound inhibits the reaction [[Antimycin A co-treated with IL1B protein] results in increased expression of CXCL8 protein] (PMID 22549761)
- the compound inhibits the reaction [[IL1B protein co-treated with Oligomycins] results in increased expression of CXCL8 protein] (PMID 24609059)
- the compound inhibits the reaction [nickel sulfate results in increased secretion of CXCL8 protein] (PMID 17636246)
- the compound inhibits the reaction [[Oligomycins co-treated with IL1B protein] results in increased expression of CXCL8 protein] (PMID 22549761)
- the compound inhibits the reaction [TNF protein results in increased secretion of CXCL8 protein] (PMID 16606632)
- the compound inhibits the reaction [Vorinostat results in increased expression of CXCL8 mRNA] (PMID 15300209)
- the compound inhibits the reaction [nickel sulfate results in increased expression of EBI3 mRNA] (PMID 30421605)
- the compound inhibits the reaction [Chenodeoxycholic Acid results in increased expression of ICAM1 mRNA] (PMID 16582018)
- the compound inhibits the reaction [IL1B protein results in increased expression of ICAM1 mRNA] (PMID 16582018)
- the compound inhibits the reaction [TNF protein results in increased secretion of ICAM1 protein] (PMID 16606632)
- the compound inhibits the reaction [Vehicle Emissions results in increased expression of ICAM1 protein] (PMID 22313677)
- the compound inhibits the reaction [Zinc Oxide results in increased expression of ICAM1] (PMID 22166487)
- the compound inhibits the reaction [hexabromocyclododecane results in increased secretion of IFNG protein] (PMID 26302867)
- the compound inhibits the reaction [nickel sulfate results in increased secretion of IL12B protein] (PMID 17636246, 20525893)
- the compound affects the reaction [hexabromocyclododecane results in increased secretion of IL1B protein] (PMID 27297965)
- the compound inhibits the reaction [[IL1B protein co-treated with Oligomycins] results in increased abundance of Dinoprostone] (PMID 24609059)
- the compound inhibits the reaction [[IL1B protein co-treated with Oligomycins] results in increased expression of PTGS2 protein] (PMID 24609059)
- the compound inhibits the reaction [IL1B protein results in increased expression of SELE mRNA] (PMID 16582018)
- the compound inhibits the reaction [IL1B protein results in increased expression of VCAM1 mRNA] (PMID 16582018)
- the compound inhibits the reaction [nickel sulfate results in increased expression of IL27 mRNA] (PMID 30421605)
- the compound inhibits the reaction [Cadmium Chloride results in increased expression of and results in increased secretion of IL6 protein] (PMID 35122928)
- the compound inhibits the reaction [nickel sulfate results in increased secretion of IL6 protein] (PMID 17636246)
- the compound inhibits the reaction [TNF protein results in increased secretion of IL6 protein] (PMID 16606632)
- the compound inhibits the reaction [TNF protein results in increased secretion of IL6ST protein] (PMID 16606632)
- the compound inhibits the reaction [FSL-1 lipoprotein, synthetic results in increased expression of MMP9 mRNA] (PMID 25200491)
- the compound inhibits the reaction [FSL-1 lipoprotein, synthetic results in increased secretion of MMP9 protein] (PMID 25200491)
- the compound inhibits the reaction [TNF protein results in increased secretion of MMP9 protein] (PMID 16606632)
- the compound inhibits the reaction [nickel sulfate results in increased degradation of NFKBIA protein] (PMID 17636246)
- the compound inhibits the reaction [Aluminum Chloride results in decreased expression of OCLN protein] (PMID 31971835)
- the compound inhibits the reaction [4-phenylenediamine results in increased expression of PRDM1 mRNA] (PMID 31276767)
- the compound inhibits the reaction [4-phenylenediamine results in increased expression of PRDM1 protein] (PMID 31276767)
- the compound inhibits the reaction [Dinitrochlorobenzene results in increased expression of PRDM1 mRNA] (PMID 31276767)
- the compound inhibits the reaction [Dinitrochlorobenzene results in increased expression of PRDM1 protein] (PMID 31276767)
- the compound inhibits the reaction [[2-hydroxyestradiol co-treated with 4-hydroxyestradiol] results in increased expression of PTGS2 mRNA] (PMID 18480072)
- the compound inhibits the reaction [acenaphthenequinone results in increased expression of PTGS2 protein] (PMID 17082565)
- the compound inhibits the reaction [Estradiol promotes the reaction [[2-hydroxyestradiol co-treated with 4-hydroxyestradiol] results in increased expression of PTGS2 mRNA]] (PMID 18480072)
- the compound inhibits the reaction [[Lipopolysaccharides co-treated with Tetradecanoylphorbol Acetate] results in increased expression of PTGS2 mRNA] (PMID 21807015)
- the compound inhibits the reaction [[Lipopolysaccharides co-treated with Tetradecanoylphorbol Acetate] results in increased expression of PTGS2 protein] (PMID 21807015)
- the compound affects the reaction [flubendazole results in increased activity of RELA protein] (PMID 32652169)
- the compound inhibits the reaction [Vorinostat affects the localization of RELA protein] (PMID 15300209)
- the compound results in decreased phosphorylation of and results in decreased activity of RELA protein (PMID 18089796)
- the compound inhibits the reaction [Chenodeoxycholic Acid results in increased expression of SELE mRNA] (PMID 16582018)
- the compound inhibits the reaction [TNF protein results in increased secretion of VEGFA protein] (PMID 16606632)
- the compound inhibits the reaction [Chenodeoxycholic Acid results in increased expression of VCAM1 mRNA] (PMID 16582018)
- the compound inhibits the reaction [Vehicle Emissions results in increased expression of VCAM1 protein] (PMID 22313677)

Effects on cell and tissue processes:
- [the compound co-treated with Vorinostat] results in increased apoptotic process, in Lung, Cell Line, Tumor (PMID 15300209)
- the compound results in decreased cell migration, in Breast, Cell Line, Tumor (PMID 27567548)
- the compound inhibits the reaction [carvacrol results in increased cell population proliferation], in HaCaT Cells (PMID 32535744)
- the compound inhibits the reaction [nickel sulfate results in increased interleukin-27 production], in Monocytes, Dendritic Cells, Cells, Cultured (PMID 30421605)

Compound: BAY 11-7085 (MeSH C416282)
